A lipid-related gene of Macaca mulatta (LIPID MAPS Proteome Database).

KEGG pathways: Terpenoid backbone biosynthesis
GO function: metalloendopeptidase activity (IEA)
GO process: CAAX-box protein processing (IEA); nuclear envelope organization (IEA); prenylated protein catabolic process (IEA)
GO component: extracellular vesicular exosome (IEA); membrane (IEA)
Domains: CAAX prenyl protease 1; Peptidase_M48

The entry described above is ZMPSTE24, zinc metallopeptidase STE24 homolog (S. cerevisiae) (Macaca mulatta).